alpha-L-fucosidase
KEGG ortholog K01206
Symbol: FUCA
EC: 3.2.1.51

Pathways:
  Other glycan degradation (map00511)
  Lysosome (map04142)

Diseases:
  Fucosidosis (H00141)
  Glycoproteinoses (H00422)

Functional classification:
  KEGG Orthology (KO) > Brite Hierarchies > Protein families: signaling and cellular processes > Exosome
  Enzymes > 3. Hydrolases > 3.2  Glycosylases > 3.2.1  Glycosidases, i.e. enzymes that hydrolyse O- and S-glycosyl compounds > 3.2.1.51  alpha-L-fucosidase
  Exosome > Exosomal proteins > Exosomal proteins of other body fluids (saliva and urine)

Genes in model organisms:
  Homo sapiens (human): FUCA1, FUCA2
  Mus musculus (house mouse): Fuca2, Fuca1
  Drosophila melanogaster (fruit fly): Fuca
  Caenorhabditis elegans (nematode): W03G11.3
  Arabidopsis thaliana (thale cress): FXG1, FUC1
  Rattus norvegicus (rat): Fuca1, Fuca2
  Danio rerio (zebrafish): fuca1.1, fuca1.2, fuca2
  Oryza sativa japonica (Japanese rice): 4347611

Cross-references:
  COG: COG3669
  GO: 0004560
  CAZy: GH29

References:
  Otero-Estevez O et al. Decreased expression of alpha-L-fucosidase gene FUCA1 in human colorectal tumors. Int J Mol Sci 14:16986-98 (2013) doi:10.3390/ijms140816986
  Venditti JJ et al. Crypticity and functional distribution of the membrane associated alpha-L-fucosidase of human sperm. Mol Reprod Dev 74:758-66 (2007) doi:10.1002/mrd.20666
  Liu TW et al. Role for alpha-L-fucosidase in the control of Helicobacter pylori-infected gastric cancer cells. Proc Natl Acad Sci U S A 106:14581-6 (2009) doi:10.1073/pnas.0903286106
